TMEM186: pathway-derived functional interactions
Reactome functional interaction network. Organism: Homo sapiens.

- TMEM186 is acted on by [activation] COQ10A, COQ10B, DMAC1, DMAC2, FOXRED1, SFXN4.
- TMEM186 is functionally linked, without direction, to [same complex, shared input] ACAD9, COA1, ECSIT, MT-ND1, MT-ND2, MT-ND4, MT-ND5, MT-ND6, NDUFA1, NDUFA10, NDUFA11, NDUFA12, NDUFA13, NDUFA2, NDUFA3, NDUFA5, NDUFA6, NDUFA7, NDUFA8, NDUFA9, NDUFAB1, NDUFAF1, NDUFAF2, NDUFAF3, NDUFAF4, NDUFAF5, NDUFAF6, NDUFAF7, NDUFB1, NDUFB10, NDUFB11, NDUFB2, NDUFB3, NDUFB4, NDUFB5, NDUFB6, NDUFB7, NDUFB8, NDUFB9, NDUFC1, NDUFC2, NDUFS1, NDUFS2, NDUFS3, NDUFS4, NDUFS5, NDUFS6, NDUFS7, NDUFS8, NDUFV1, NDUFV2, NDUFV3, TIMMDC1, TMEM126B.
- TMEM186 is functionally linked, without direction, to [same complex] MT-ND3.